MNXR161413: Phospholipid: diacylglycerol acyltransferase (16:1(9Z)/14:0/18:3(6Z,9Z,12Z))

Reaction: 1,2-Diacyl-sn-glycerol(16:1(9Z)/14:0) (MNXM1091519) + Phosphatidylethanolamine(16:1(9Z)/18:3(6Z,9Z,12Z)) (MNXM1093861) = Triacylglycerol (16:1(9Z)/14:0/18:3(6Z,9Z,12Z)) (MNXM1094189) + a 1-acyl-sn-glycero-3-phosphoethanolamine (n-C16:1) (MNXM6601)
Not balanced or not checked.
Compounds:
- 1,2-Diacyl-sn-glycerol(16:1(9Z)/14:0) (MNXM1091519; biggM:12dgr1619Z140)
- Phosphatidylethanolamine(16:1(9Z)/18:3(6Z,9Z,12Z)) (MNXM1093861; biggM:pe1619Z183n6)
- Triacylglycerol (16:1(9Z)/14:0/18:3(6Z,9Z,12Z)) (MNXM1094189; biggM:tag1619Z140183n6)
- a 1-acyl-sn-glycero-3-phosphoethanolamine (n-C16:1) (MNXM6601; metacycM:CPD0-2151), C21H42NO7P, charge 0, SMILES CCCCCCCCC=CCCCCCC(=O)OC[C@@H](O)COP(=O)([O-])OCC[NH3+]

The same reaction in each source database:
- BiGG PLDAGAT_HDE_MYRS_GLNA_PE_11_c (Phospholipid: diacylglycerol acyltransferase (16:1(9Z)/14:0/18:3(6Z,9Z,12Z))): 1-Acyl-sn-glycero-3-phosphoethanolamine (n-C16:1) + Triacylglycerol (16:1(9Z)/14:0/18:3(6Z,9Z,12Z)) = 1,2-Diacyl-sn-glycerol(16:1(9Z)/14:0) + Phosphatidylethanolamine(16:1(9Z)/18:3(6Z,9Z,12Z))
